A530016L24Rik (MGI:MGI:2443020)
Organism: Mus musculus
Type: Gene Ontology causal activity model

Annotated activities:
- A530016L24Rik has no recorded molecular function [no data found: GO_REF:0000015]
- A530016L24Rik has no recorded biological process [no data found: GO_REF:0000015]
Other statements:
- A530016L24Rik (located in plasma membrane (part of white adipocyte; part of white fat)) [direct assay: PMID 23029450]